Mir329 (MGI:MGI:3619341)
Organism: Mus musculus
Type: Gene Ontology causal activity model

Annotated activities:
- Mir329 acts causally upstream of or within sensory perception of sound [PMID 23646144]
- Mir329 acts causally upstream of or within negative regulation of angiogenesis [PMID 23878390]
- Mir329 acts causally upstream of or within BMP signaling pathway [PMID 19520079]